Regulator: SPOCD1 (SPOC domain containing 1)
Species: Homo sapiens
Database: CollecTRI2
Regulator class: candidate transcription cofactor
Content: signed links from curated resources and from text mining of abstracts (ExTRI2); counts in brackets are statements of an increase or a decrease

Activated targets (3):
- AK4 (adenylate kinase 4): ExTRI2; PMID 36619695
- PTX3 (pentraxin 3): ExTRI2 (2 up, 0 down); PMID 29736308
- VEGFA (vascular endothelial growth factor A): ExTRI2; PMID 29257309
